Organism: Homo sapiens
Source: DisGeNet, disease

Members (7):
1. DTX1, GDNF, HES1, HEY1, IDH1, IDH2, POT1

Category: Anaplastic Oligodendroglioma